TERT (telomerase reverse transcriptase)
Signalling relations curated in SPIKE. Organism: Homo sapiens.

- Member of: Telomerase (complex)
- Upstream: HIF1A/ARNT regulates (effect not stated) TERT by transcription regulation [Nishi 2004, PMID 15199161]
- Upstream: EPAS1/ARNT regulates (effect not stated) TERT by transcription regulation [Lou 2007, PMID 17699105]
- Upstream: ABL1 inhibits (-) TERT by phosphorylation [Kharbanda 2000, PMID 10837221] [Colicelli 2010, PMID 20841568]
- Upstream: MEN1 inhibits (-) TERT by transcription regulation [Lin 2003, PMID 12837246]
- Upstream: PAX8 regulates (effect not stated) TERT by transcription regulation [Chen 2008, PMID 18632625]
- Upstream: PTPN11 activates (+) TERT by dephosphorylation [Lukosz 2009, PMID 19737086]
- Upstream: AKT1 activates (+) TERT by phosphorylation [Kang 1999, PMID 10224060]
- Upstream: MYC activates (+) TERT by transcription regulation [Wu 1999, PMID 9988278]
- Upstream: SSB regulates (effect not stated) TERT by physical interaction
- Interacts with: AKT1 (IP) [PMID 18775701]; TEP1 (IP) [PMID 16713569]; RUVBL1 (IP) [PMID 18358808]; YWHAQ (IP) [PMID 16713569]; RUVBL2 [PMID 18358808]